MNXR185928: reaction in the MetaNetX namespace

Reaction: ACYL-COA (MNXM491059) + sphinganine (MNXM733692) = CPD3DJ-82 (MNXM507086) + CoA (MNXM727276)
Not balanced or not checked.
Compounds:
- ACYL-COA (MNXM491059; seedM:cpd22234), C22H31N7O17P3S*, charge -4, SMILES [*]C(=O)SCCNC(=O)CCNC(=O)[C@H](O)C(C)(C)COP(=O)([O-])OP(=O)([O-])OC[C@H]1O[C@@H](N2C=NC3=C(N)N=CN=C32)[C@H](O)[C@@H]1OP(=O)([O-])[O-]
- sphinganine (MNXM733692; chebi:57817), C18H40NO2, charge 1, SMILES CCCCCCCCCCCCCCC[C@@H](O)[C@@H]([NH3+])CO
- CPD3DJ-82 (MNXM507086; seedM:cpd26597), C19H38NO3*, charge 0, SMILES [*]C(=O)N[C@@H](CO)[C@H](O)CCCCCCCCCCCCCCC
- CoA (MNXM727276; chebi:57287), C21H32N7O16P3S, charge -4, SMILES CC(C)(COP(=O)([O-])OP(=O)([O-])OC[C@H]1O[C@@H](N2C=NC3=C2N=CN=C3N)[C@H](O)[C@@H]1OP(=O)([O-])[O-])[C@@H](O)C(=O)NCCC(=O)NCCS

The same reaction in each source database:
- ModelSEED rxn44771: Sphinganine + ACYL-COA = CoA + H+ + CPD3DJ-82
